USP5
Organism: Homo sapiens
Identifier: P45974
Protein name: Ubiquitin carboxyl-terminal hydrolase 5

Regulation collected from pathway and interaction resources:
- E2F4 (Transcription factor E2F4) regulates transcription of USP5 [ARACNe-GTEx, ENCODE-proximal, HTRIdb, PAZAR, ReMap, DoRothEA confidence B; PMID 17531812]
- Binding partners, no direction known: DVL2 [HPRD, SPIKE; PMID 16189514, 16713569]; RAD23B [DOMINO, SPIKE; PMID 16712842]; RNF11 [HPRD, Lit-BM-17, SPIKE; PMID 15231748, 23751493, 16189514]; TADA3 [HPRD, InnateDB, SPIKE; PMID 16189514]

Intercellular roles and location: intracellular, receptor